A pathway in Mus musculus.

Steps of the pathway (the order is not curated; it follows the arrows of the diagram):
1. Iron leads to Heme
2. Iron leads to Iron
3. Heme leads to COX1
4. Heme leads to Cat
5. Heme leads to COX2
6. Heme leads to Tbxas1
7. Heme leads to Ptgis
8. Heme leads to Ptgds
9. COX1 leads to PGG2
10. COX1 leads to PGE3
11. PGG2 leads to Endoperoxidase
12. Endoperoxidase leads to PGH2
13. Endoperoxidase leads to PGG3
14. PGH2 leads to Ptges
15. PGH2 leads to Tbxas1
16. PGH2 leads to Ptgis
17. PGH2 leads to Ptgds
18. PGH2 leads to PGFS
19. Ptges leads to PGH3
20. Ptges leads to PGE2
21. PGE2 leads to PGE2
22. Tbxas1 leads to Thromboxane B2
23. Ptgis leads to PGI2
24. PGI2 leads to PGI2
25. Ptgds leads to PGD2
26. PGD2 leads to PGD2
27. PGFS leads to PGF2a
28. PGF2a leads to PGF2a
29. PGG3 leads to Ptges
30. PGE3 leads to Endoperoxidase
31. Cat leads to O₂
32. Cat leads to H₂O
33. COX2 leads to PGG2
34. COX2 leads to PGE3
35. Manganese leads to SOD
36. H₂O₂ leads to (Gpx1, Gpx2, Gpx6, Gpx3, Gpx4)
37. (Gpx1, Gpx2, Gpx6, Gpx3, Gpx4) leads to glutathione disulfide
38. (Gpx1, Gpx2, Gpx6, Gpx3, Gpx4) leads to H₂O
39. Zinc leads to SOD
40. Zinc leads to SelR
41. Zinc leads to Zinc
42. Copper leads to SOD
43. Copper leads to Copper
44. LA (n-6) leads to Fads2
45. LA (n-6) leads to LA (n-6)
46. Fads2 leads to Fads1
47. Fads1 leads to AA (n-6)
48. Fads1 leads to EPA (n-3)
49. AA (n-6) leads to COX1
50. AA (n-6) leads to COX2
51. AA (n-6) leads to d4 desaturase
52. AA (n-6) leads to AA (n-6)
53. d4 desaturase leads to DHA (n-3)
54. d4 desaturase leads to C22:5 (n-6)
55. DHA (n-3) leads to DHA (n-3)
56. C22:5 (n-6) leads to C22:5 (n-6)
57. EPA (n-3) leads to COX1
58. EPA (n-3) leads to COX2
59. EPA (n-3) leads to d4 desaturase
60. EPA (n-3) leads to EPA (n-3)
61. Selenium leads to Selk (Selenok)
62. Selenium leads to (Gpx1, Gpx2, Gpx6, Gpx3, Gpx4)
63. Selenium leads to (TRXR 2, TRXR 1, TRXR 3)
64. Selenium leads to SelW
65. Selenium leads to SelR
66. Selenium leads to Alox5
67. Selenium leads to Selenium
68. Selk (Selenok) leads to ROS (dashed line)
69. F2-Isoprostane leads to iPF2-alpha
70. (TRXR 2, TRXR 1, TRXR 3) leads to Thioredoxin
71. Thioredoxin leads to Uric acid
72. Thioredoxin leads to Lipoic acid
73. Thioredoxin leads to Ascorbic acid
74. Thioredoxin leads to a-Tocopherol
75. Uric acid leads to ROS (dashed line)
76. Uric acid leads to Xanthine
77. Uric acid leads to Uric Acid
78. Xanthine leads to Xdh
79. Xdh leads to Hypoxanthine
80. Hypoxanthine leads to Uric acid
81. Hypoxanthine leads to Hypoxanthine
82. Lipoic acid leads to ROS (dashed line)
83. Lipoic acid leads to SOD (dashed line)
84. Ascorbic acid leads to ROS (dashed line)
85. Ascorbic acid leads to SOD (dashed line)
86. Ascorbic acid leads to Ascorbic acid
87. a-Tocopherol leads to SOD (dashed line)
88. a-Tocopherol leads to COX1
89. a-Tocopherol leads to COX2
90. a-Tocopherol leads to Alox5
91. a-Tocopherol leads to a-tocopherol
92. Alox5 leads to 5-HPETE
93. Alox5 leads to Lipoxin A4
94. Alox5 leads to Lipoxin B4
95. Leukotriene A4 leads to Leukotriene B4
96. Leukotriene A4 leads to Leukotriene C4
97. Leukotriene B4 leads to Leukotriene B4
98. Leukotriene C4 leads to Leukotriene D4
99. Leukotriene C4 leads to Leukotriene C4
100. Leukotriene D4 leads to Leukotriene E4
101. Leukotriene D4 leads to Leukotriene D4
102. Leukotriene E4 leads to Leukotriene F4
103. Leukotriene E4 leads to LeukotrieneE4
104. Lipoxin A4 leads to Lipoxin A4
105. SelW leads to Glutathione
106. Glutathione leads to Gpx3
107. Glutathione leads to Glutathione
108. Selenium leads to Sepp1 (Selenop)
109. Sepp1 (Selenop) leads to RNS
110. ALA (n-3) leads to Fads2
111. ALA (n-3) leads to ALA (n-3)
112. Vitamin B12 leads to Mtr
113. Vitamin B12 leads to Vitamin B12
114. Mtr leads to Methionine
115. Methionine leads to Methionine
116. 15-HETE leads to Alox5
117. 15-HETE leads to 15-HETE
118. Thromboxane A2 leads to Thromboxane B2
119. Thromboxane A2 leads to Tromboxane A2
120. Pyridoxal 5'-phosphate leads to Pyridoxal 5'-phosphate
121. Niacin leads to NADPH
122. Niacin leads to NADP
123. NADPH leads to NADPH
124. NADP leads to Gsr
125. NADP leads to NADP
126. Gsr leads to NADPH
127. Gsr leads to Glutathione
128. Cysteine leads to Cysteine
129. Pnpo leads to Pyridoxal 5'-phosphate
130. FMN leads to Pnpo
131. FMN leads to Riboflavin
132. FMN leads to FAD
133. Riboflavin leads to FMN
134. FAD leads to Xdh
135. FAD leads to FMN
136. FAD leads to Mthfr
137. FAD leads to Kmo
138. Mthfr leads to Folic acid
139. Folic acid leads to Homocysteine
140. Folic acid leads to Folic acid
141. Homocysteine leads to ROS
142. Homocysteine leads to Mtr
143. Homocysteine leads to Homocysteine
144. Kmo leads to Mthfr
145. Kmo leads to Tryptophan

Also drawn, without a connecting line: Lipoic acid; B; T; IE; TN

Gene products (32): Gpx1, TRXR 2, T, Ptgds, FMN, Alox5, COX1, Gsr, SelR, Pnpo, Ptgis, Ptges, Tbxas1, Mthfr, Thioredoxin, Kmo, Ie, TRXR 1, Gpx2, Fads2, SelW, Selenop, Gpx6, TRXR 3, Selenok, Xdh, Mtr, Fads1, COX2, Cat, Gpx3, Gpx4

Small molecules: ALA (n-3) (HMDB0001388), PGG3, glutathione disulfide (HMDB0000656), C22:5 (n-6) (HMDB0001976), Thromboxane B2 (HMDB0003252), NADP (HMDB0000217), NADPH (HMDB0000221), Glutathione (HMDB0000125), Uric Acid (HMDB0000289), Leukotriene C4 (HMDB0001198), RNS, Riboflavin (HMDB0000244), Leukotriene F4 (HMDB0006465), Leukotriene A4 (HMDB0001337), Folic acid (HMDB0000121), Vitamin B12 (HMDB0002174), Leukotriene D4 (HMDB0003080), Tromboxane A2 (HMDB0001452), Leukotriene E4 (HMDB0002200), iPF2-alpha (HMDB0004659), PGD2 (HMDB0001403), Leukotriene B4 (HMDB0001085), Lipoic acid (HMDB0001451), Methionine (HMDB0000696), F2-Isoprostane (HMDB0004659), AA (n-6) (HMDB0001043), Ascorbic acid (HMDB0000044), H₂O (HMDB0002111), Xanthine (HMDB0000292), a-tocopherol (HMDB0001893), LA (n-6) (HMDB0000673), PGE2 (HMDB0001220), Methionine sulfoxide (HMDB0002005), PGI2 (HMDB0001335), EPA (n-3) (HMDB0001999), a-Tocopherol (HMDB0001893), Pyridoxal 5'-phosphate (HMDB0001491), PGH2 (HMDB0001381), Iron (HMDB0000692), Homocysteine (HMDB0000742), Uric acid (HMDB0000289), Zinc (HMDB0015532), LeukotrieneE4 (HMDB0002200), PGF2a (HMDB0001139), O₂ (HMDB0001377), Heme (HMDB0003178), Manganese (HMDB0001333), Tryptophan (HMDB0000929), 15-HETE (HMDB0011134), PGH3, Selenium (HMDB0001349), TN, 5-HPETE (HMDB0001193), Hypoxanthine (HMDB0000157), Lipoxin B4 (HMDB0005082), Thromboxane A2 (HMDB0001452), H₂O₂ (HMDB0003125), DHA (n-3) (HMDB0002183), Lipoxin A4 (HMDB0004385), PGG2 (HMDB0003235), FAD (HMDB0001248), Cysteine (HMDB0000574), Niacin (HMDB0001406), Copper (HMDB0000657), ROS (CHEBI:26523), PGE3 (HMDB0002664)

This is the pathway: Selenium micronutrient network
Mus musculus pathway, WikiPathways WP1272
This pathway was inferred from Homo sapiens pathway WP15(r29615)] with a 55% conversion rate.
Classified as: selenoamino acid metabolic pathway

The selenium-centred micronutrient biological network. The most relevant biochemical processes related to selenium in the context of metabolism, oxidation and inflammation are represented. Also, the compartmental separation (intracellular vs. plasma) is presented, identifying the selenium centred plasma metabolome.
A selenoprotein database exists at selenodb.org.

Diagram labels: INTRACELULAR; PLASMA; Positive effect; INORGANIC ION; Negative effect; Binding; METABOLITE; Transformation; Influence on expression; GENERIC ENZYME; Transport; Unspecified interactions; REACTION; GENERIC BINDING PROTEIN
Literature for components:
- Leukotriene F4: PMID 6300970
- ROS: PMID 14726604
References:
- Denis D et al. (1982) Synthesis and biological activities of leukotriene F4 and leukotriene F4 sulfone. Prostaglandins.. PMID 6300970
- Guzik TJ et al. (2003) Nitric oxide and superoxide in inflammation and immune regulation. J Physiol Pharmacol.. PMID 14726604